Particulate Matter
Cricetinae gen. sp., Comparative Toxicogenomics Database, MeSH D052638

Particulate Matter results in increased expression of mRNA:
- DDIT3 (PMID 9325024)
